Automatic matches of the figure's words to Homo sapiens gene names (unchecked): DHPS, PIEZO1, DES, GLI3, PCBD1, SLC25A3, KCNK1, MIP, TNPO1, MIPEP, MAFIP, MOGS

Caption: The sphingolipid synthesis pathway. The initial steps occur in the endoplasmic reticulum (ER), with the condensation of palmitoyl-CoA and serine, forming 3-ketodihydrosphingosine (3-KDS), catalyzed by serine palmitoyltransferase. 3-KDS is then reduced to dihydrosphingosine (DHS) by 3-keto dihydrosphingosine reductase. DHS can be hydroxylated to generate phytosphingosine (PHS). DHS and PHS can be phosphorylated, forming DHS-1-P and PHS-1-P respectively, or acylated by distinct ceramide synthases, producing the pool of ceramides which will be used for the synthesis of neutral and acid sphingolipids. The transfer of inositol-phosphate to phytoceramide, catalyzed by inositol phosphorylceramide synthase (Ipc1) in the Golgi, leads to the synthesis of inositol phosphorylceramide (IPC). Finally, IPCs are mannosylated into mannosyl-inositol phosphorylceramides (MIPC). The final step of the neutral sphingolipid synthesis consists of the addition of a glucose moiety to Δ8-C9,Me-Cer and is catalyzed by glucosylceramide (GlcCer) synthase (Gcs1) in the Golgi.
Paper: Role of sphingolipids in the host-pathogen interaction. Gabriel Soares Matos, et al. Biochim Biophys Acta Mol Cell Biol Lipids. 2024 Jun 27;1868(11):NA. PMC11218662, F1
Pathway figure: Sphingolipid synthesis pathway
